# Innate Immune Response
Organism: Homo sapiens
SIGNOR pathway: SIGNOR-IIS

The innate immune response pathway is activated in response to pathogens by sensing molecules that reside in the cytoplasm of host cells. Once these sensors are activated, they interact with the mitochondrial membrane protein MAVS (mitochondrial antiviral) which in turn stimulates the activation of the TBK1 and IKKɛ kinases. Once activated, these kinases upregulate the activity of crucial transcription factors including interferon regulatory factor 3 (IRF3) and nuclear factor kappa-light-chain-enhancer of activated B cells (NF-κB). Both IRF3 and NF-kB synergistically promote the immune response and the production of type I interferons (IFN-Is). Several viral and bacterial proteins have been shown to modulate this response.

Causal relations, from stimulus to outcome:
1. PAMPs (stimulus) [extracellular] up-regulates TLRs (protein family) [receptor] (indirect).
  Evidence (PMID 20404851; Homo sapiens): the discovery of Toll-like receptors (TLRs) in the mid-1990s showed that pathogen recognition by the innate immune system is instead actually specific, relying on germline-encoded pattern-recognition receptors (PRRs) that have evolved to detect components of foreign pathogens referred to as pathogen-associated molecular patterns (PAMPs)
2. DAMPS (stimulus) [extracellular] up-regulates the activity of TLRs (protein family) [receptor] by binding.
  Evidence (PMID 25644504; Homo sapiens): The innate immune system is present in almost all multicellular organisms and its activation occurs in response to pathogens or tissue injury via pattern-recognition receptors (PRRs) that recognize pathogen-associated molecular patterns (PAMPs) or danger-associated molecular patterns (DAMPs)
3. DHX30 (ATP-dependent RNA helicase DHX30) up-regulates Stress_granules (phenotype) (indirect).
  Evidence (PMID 25683715; Homo sapiens): DHX30, DDX28, FASTKD2, and FASTKD5 Are Bona Fide RNA Granule Proteins. FASTKD5 siRNA treatment caused a reduction of all RNA granule proteins, along with MRPS18B, a protein of the mt-SSU.
4. DDX28 (Probable ATP-dependent RNA helicase DDX28) up-regulates Stress_granules (phenotype) (indirect).
  Evidence (PMID 25683715; Homo sapiens): DHX30, DDX28, FASTKD2, and FASTKD5 Are Bona Fide RNA Granule Proteins. FASTKD5 siRNA treatment caused a reduction of all RNA granule proteins, along with MRPS18B, a protein of the mt-SSU.
5. Viral_dsRNA (stimulus) up-regulates DDX1 (indirect).
  Evidence (PMID 21703541; Mus musculus): We demonstrated here that DDX1-DDX21-DHX36 represents a dsRNA sensor that uses the adaptor molecule TRIF to activate the NF-κB pathway and type I IFN responses in dendritic cells. Our study suggests that the DDX1-DDX21-DHX36 complex represents this missing poly I:C sensor, which uses DDX1 to bind poly I:C and uses DDX21 and DXH36 to bind TRIF. Poly I:C is a synthetic form of RNA that mimics double-stranded viral RNA.
6. Viral_dsRNA (stimulus) up-regulates IFIH1.
  Evidence (PMID 19052324; Homo sapiens): Initially, RIG-I and MDA5 sense dsRNA in the cytoplasm, produced as a by-product of RNA virus replication.Once one or both of these sensors are activated, they interact with a mitochondrial membrane protein called MAVS (mitochondrial antiviral) (also called IPS1, Cardif, and VISA). They signal to the mitochondrial membrane protein MAVS, which in turn activates the kinases TBK1 and IKKɛ.
7. Viral_dsRNA (stimulus) up-regulates EIF2AK2 (indirect).
  Evidence (PMID 31226023; Homo sapiens): PKR is an interferon-stimulated gene (ISG) activated by binding of double-stranded RNA (dsRNA), a common intermediate during the replication of DNA and RNA viruses.
8. Viral_dsRNA (stimulus) up-regulates DDX58.
  Evidence (PMID 19052324; Homo sapiens): Initially, RIG-I and MDA5 sense dsRNA in the cytoplasm, produced as a by-product of RNA virus replication.Once one or both of these sensors are activated, they interact with a mitochondrial membrane protein called MAVS (mitochondrial antiviral) (also called IPS1, Cardif, and VISA). They signal to the mitochondrial membrane protein MAVS, which in turn activates the kinases TBK1 and IKKɛ.
9. TLRs (protein family: TLR4, TLR3, TLR5, TLR2, TLR1, TLR10, TLR9, TLR8, TLR7, TLR6) [receptor] up-regulates the activity of TIRAP by binding.
  Evidence (PMID 20404851; Homo sapiens): These differences are explained by the discovery of TIR domain'containing adaptor molecules, including MyD88, TIRAP (Mal), TRIF and TRAM, which are recruited by distinct TLRs and activate distinct signaling pathways
10. TLRs (protein family) [receptor] up-regulates the activity of TICAM1 by binding.
  Evidence (PMID 22664090; Mus musculus): To initiate the innate immune response, Toll-like receptors (TLRs) associate with cytoplasmic adaptor proteins through TIR (Toll/interleukin-1 receptor) domain interactions. The four principal signaling adaptor proteins include MyD88, MAL, TRIF and TRAM, and the fifth protein SARM, involved in negative regulation of TLR pathways, is usually considered a part of the TIR domain-containing adaptor protein group
11. DDX58 (Antiviral innate immune response receptor RIG-I) up-regulates the activity of MAVS by binding.
  Evidence (PMID 19052324; Homo sapiens): Initially, RIG-I and MDA5 sense dsRNA in the cytoplasm, produced as a by-product of RNA virus replication.Once one or both of these sensors are activated, they interact with a mitochondrial membrane protein called MAVS (mitochondrial antiviral) (also called IPS1, Cardif, and VISA). They signal to the mitochondrial membrane protein MAVS, which in turn activates the kinases TBK1 and IKKɛ.
12. DDX1 (ATP-dependent RNA helicase DDX1) up-regulates the activity of DDX21 by binding.
  Evidence (PMID 21703541; Mus musculus): We demonstrated here that DDX1-DDX21-DHX36 represents a dsRNA sensor that uses the adaptor molecule TRIF to activate the NF-κB pathway and type I IFN responses in dendritic cells. Our study suggests that the DDX1-DDX21-DHX36 complex represents this missing poly I:C sensor, which uses DDX1 to bind poly I:C and uses DDX21 and DXH36 to bind TRIF. Poly I:C is a synthetic form of RNA that mimics double-stranded viral RNA.
13. IFIH1 (Interferon-induced helicase C domain-containing protein 1) up-regulates the activity of MAVS by binding.
  Evidence (PMID 19052324; Homo sapiens): Initially, RIG-I and MDA5 sense dsRNA in the cytoplasm, produced as a by-product of RNA virus replication.Once one or both of these sensors are activated, they interact with a mitochondrial membrane protein called MAVS (mitochondrial antiviral) (also called IPS1, Cardif, and VISA). They signal to the mitochondrial membrane protein MAVS, which in turn activates the kinases TBK1 and IKKɛ.
14. Stress_granules (phenotype) up-regulates Immune_response (phenotype) (indirect).
  Evidence (PMID 27920254; Homo sapiens): Stress granules (SGs) are large macromolecular aggregates that contain translation initiation complexes and mRNAs. Stress granule formation coincides with translational repression, and stress granules actively signal to mediate cell fate decisions by signaling to the translation apparatus to (i) maintain translational repression, (ii) mount various transcriptional responses, including innate immunity, and (iii) repress apoptosis.
15. TIRAP (Toll/interleukin-1 receptor domain-containing adapter protein) up-regulates the activity of MYD88 by binding.
  Evidence (PMID 25948473; Homo sapiens): Stimulation of Toll-like receptor (TLR) 4 leads to the activation of both MyD88-dependent and MyD88-independent pathways through the recruitment of adaptors TIRAP/MyD88 and TRIF/TRAM, respectively.
16. MAVS (Mitochondrial antiviral-signaling protein) up-regulates the activity of IRF3 [nuclear factor] by binding.
  Evidence (PMID 25636800; Homo sapiens): Phosphorylated MAVS and STING then bind to a positively charged surface of interferon regulatory factor 3 (IRF3) and thereby recruit IRF3 for its phosphorylation and activation by TBK1.
17. MAVS up-regulates the activity of TBK1 by binding.
  Evidence (PMID 25636800; Homo sapiens): After ligand binding, cGAS and RIG-I signal through respective adaptor proteins STING and MAVS to recruit the kinases IKK and TBK1, which then activate the transcription factors NF-κB and interferon regulatory factor 3 (IRF3), respectively.
18. MAVS up-regulates the activity of IKBKE by binding.
  Evidence (PMID 25636800; Homo sapiens): After ligand binding, cGAS and RIG-I signal through respective adaptor proteins STING and MAVS to recruit the kinases IKK and TBK1, which then activate the transcription factors NF-κB and interferon regulatory factor 3 (IRF3), respectively.
19. MAVS up-regulates the activity of STING1 by binding.
  Evidence (PMID 24622840; Homo sapiens): MAVS also interacts with STING that locates at the ER (endoplasmic reticulum), and induces the ubiquitination and dimerization of STING. The activated STING recruits TBK1 and IRF3 and contributes to the phosphorylation of IRF3 mediated by TBK1.
20. TICAM1 (TIR domain-containing adapter molecule 1) up-regulates the activity of TBK1 by binding.
  Evidence (PMID 14530355; Homo sapiens, HEK-293 cell): Toll/il-1 receptor domain-containing adaptor inducing ifn-beta (trif) associates with tnf receptor-associated factor 6 and tank-binding kinase 1, and activates two distinct transcription factors, nf-kappa b and ifn-regulatory factor-3, in the toll-like receptor signaling
21. TICAM1 up-regulates the activity of RIPK1 by binding.
  Evidence (PMID 20404851; Homo sapiens): TRIF also recruits the adaptor RIP1 through the distinct RIP homotypic interaction motif. RIP1 undergoes K63-linked polyubiquitination after stimulation by TLR3 agonists, and this modification is required for NF-_B activation.
22. DDX21 (Nucleolar RNA helicase 2) up-regulates the activity of TICAM1 by binding.
  Evidence (PMID 21703541; Mus musculus): We demonstrated here that DDX1-DDX21-DHX36 represents a dsRNA sensor that uses the adaptor molecule TRIF to activate the NF-κB pathway and type I IFN responses in dendritic cells. Our study suggests that the DDX1-DDX21-DHX36 complex represents this missing poly I:C sensor, which uses DDX1 to bind poly I:C and uses DDX21 and DXH36 to bind TRIF. Poly I:C is a synthetic form of RNA that mimics double-stranded viral RNA.
23. RIPK1 (Receptor-interacting serine/threonine-protein kinase 1) up-regulates the activity of IKK-complex (complex) by binding.
  Evidence (PMID 10795740; Mus musculus, fibroblast): We found that TNF-R1-mediated IKK activation requires both RIP and TRAF2 proteins. Although TRAF2 or RIP can be independently recruited to the TNF-R1 complex, neither one of them alone is capable of transducing the TNF signal that leads to IKK activation
24. IKBKE (Inhibitor of nuclear factor kappa-B kinase subunit epsilon) up-regulates IRF7 [nuclear factor] by phosphorylation at Ser471 (GTQREGVsSLDSSSL).
  Evidence (PMID 10893229; Homo sapiens): In response to a viral infection, phosphorylated on ser-477 and ser-479 by tbk1 and ikbke1. Phosphorylation, and subsequent activation is inhibited by vaccinia virus protein e3.
25. STING1 (Stimulator of interferon genes protein) up-regulates the activity of TBK1 by binding.
  Evidence (PMID 24622840; Homo sapiens): MAVS also interacts with STING that locates at the ER (endoplasmic reticulum), and induces the ubiquitination and dimerization of STING. The activated STING recruits TBK1 and IRF3 and contributes to the phosphorylation of IRF3 mediated by TBK1.
26. MYD88 (Myeloid differentiation primary response protein MyD88) up-regulates the activity of TRAF3 by binding.
  Evidence (PMID 16306937; Mus musculus, myeloid cell line): Using MyD88 as a prototypical adaptor, we identified TNF receptor-associated factor 3 (TRAF3) as a new component of TIR signalling complexes that is recruited along with TRAF6.
27. MYD88 up-regulates the activity of IRAK1 by binding.
  Evidence (PMID 10217414; Mus musculus, EL-4 cell): Interleukin-1 (il-1) stimulates the association of the il-1 receptor-associated protein kinase (irak) with the heterodimer of il-iri and il-iracp via the adapter protein myd88. Myd88 binds to both irak (il-1 receptor-associated kinase) and the heterocomplex (the signaling complex) of the two receptor chains and thereby mediates the association of irak with the receptor.
28. TBK1 (Serine/threonine-protein kinase TBK1) up-regulates the activity of IRF3 [nuclear factor] by phosphorylation at Thr404 (NSHPLSLtSDQYKAY), Ser396 (NTVDLHIsNSHPLSL), Ser398 (VDLHISNsHPLSLTS), Ser386 (ARVGGASsLENTVDL), Ser405 (SHPLSLTsDQYKAYL), Ser385 (MARVGGAsSLENTVD).
  Evidence (PMID 18440553; in vitro): Virus-induced phosphoactivation of irf-3, thought to be mediated directly or indirectly by ikk? And/or tbk1 occurs in the c-terminal region of irf-3 at seven ser/thr residues, 385sslentvdlhisnshplslts405 (fig. 1a).Within This region, irf-3 has two phosphorylation sites: site 1 includes ser385 and ser386, whereas site 2 includes ser396, ser398, ser402, ser405, and thr404.
  Evidence (PMID 14679297; Homo sapiens, T-lymphocyte): We show that purified recombinant ikk-epsilon and tbk1 directly phosphorylate the critical serine residues in irf3 allowing its translocation into the nucleus and production of interferon type i.
  Evidence (PMID 24622840; Homo sapiens): STING recruits TBK1 and IKKε and forms the TBK1-IKKε complex via the association with TRAF3. The TBK1 complex induces the phosphorylation, dimerization, and nuclear translocation of IRF3.
29. TBK1 up-regulates the activity of IKBKE by binding.
  Evidence (PMID 18353649; Homo sapiens): Whereas nemo assembles some but not all ikk complexes [12,13], recent reports provide strong experimental evidence for a role of tank [also called traf-interacting protein (i-traf)], nak-associated protein (nap1) and similar to nap1 tbk1 adaptor (sintbad) in the assembly of tbk1 and ikk-e kinase complexes that phosphorylate irf3 and irf7 and promote type i ifn gene induction
30. TBK1 up-regulates the activity of NfKb-p65/p50 (complex) [nuclear factor] by phosphorylation.
  Evidence (PMID 15489227; Homo sapiens): Constitutive and interleukin-1-inducible Phosphorylation of p65 NF-{kappa}B at Serine 536 Is Mediated by Multiple Protein Kinases Including I{kappa}B Kinase (IKK)-{alpha}, IKK{beta}, IKK{epsilon}, TRAF Family Member-Associated (TANK)-binding Kinase 1 (TBK1). Overexpressed ikkepsilon and tbk1 phosphorylate ser-536 in vivo and in vitro.
31. IRF3 (Interferon regulatory factor 3) [nuclear factor] increases the expression of Interferon-type-I (protein family) [extracellular] by transcriptional regulation (indirect).
  Evidence (PMID 20610653; Mus musculus): Type 1 IFNs are induced in a cell type-specific manner through Toll-like receptor and RIG-I-like receptor pathways, both of which activate interferon regulatory factors (IRFs) and nuclear factor _B (NF-_B) transcription factors.
32. IRF3 [nuclear factor] up-regulates Immune_response (phenotype) (indirect).
  Evidence (PMID 12692549; Homo sapiens): The transcription factors interferon regulatory factor 3 (IRF3) and NF-B are required for the expression of many genes involved in the innate immune response.
33. IRAK1 (Interleukin-1 receptor-associated kinase 1) up-regulates the activity of TRAF6 by binding.
  Evidence (PMID 12242293; Homo sapiens): We now find that the phosphorylated IRAK in turn recruits TRAF6 to the receptor complex (complex I), which differs from the previous concept that IRAK interacts with TRAF6 after it leaves the receptor. IRAK then brings TRAF6 to TAK1
34. TRAF3 (TNF receptor-associated factor 3) up-regulates the activity of TBK1 by binding.
  Evidence (PMID 24622840; Homo sapiens): MAVS also interacts with STING that locates at the ER (endoplasmic reticulum), and induces the ubiquitination and dimerization of STING. The activated STING recruits TBK1 and IRF3 and contributes to the phosphorylation of IRF3 mediated by TBK1.
35. IKK-complex (complex: IKBKB, CHUK, IKBKG) up-regulates NfKb-p65/p50 (complex) [nuclear factor] by phosphorylation.
  Evidence (PMID 19609947; Homo sapiens, HEK-293 cell): Our data suggest that the stimulation of nfkb by akt is dependent on the phosphorylation of p65 at s534, mediated by ikk (ikb kinase) alfa and beta.
36. IRF7 (Interferon regulatory factor 7) [nuclear factor] increases the expression of Interferon-type-I (protein family) [extracellular] by transcriptional regulation (indirect).
  Evidence (PMID 16612387; Homo sapiens): Ikkalfa can also phosphorylate and activate interferon regulatory factor-7 (irf7), which is required for interferon-alfa (ifnalfa) production.
37. NfKb-p65/p50 (complex: NFKB1, RELA) [nuclear factor] up-regulates Immune_response (phenotype) (indirect).
  Evidence (PMID 12692549; Homo sapiens): The transcription factors interferon regulatory factor 3 (IRF3) and NF-B are required for the expression of many genes involved in the innate immune response.
38. NfKb-p65/p50 (complex) [nuclear factor] up-regulates Inflammation (phenotype) (indirect).
  Evidence (PMID 20457564; Homo sapiens): The nuclear factor NF-kappaB pathway has long been considered a prototypical proinflammatory signaling pathway, largely based on the role of NF-kappaB in the expression of proinflammatory genes including cytokines, chemokines, and adhesion molecules.
39. TRAF6 (TNF receptor-associated factor 6) up-regulates the activity of MAP3K14 by binding.
  Evidence (PMID 10075662; Homo sapiens): RANK activates NF-κB by interacting with TRAF6 via a novel TRAF6 interaction motif and TRAF6 potentially activates NIK, leading to NF-κB activation. TRAF6 has been demonstrated to interact with NIK.
40. G3BP1 (Ras GTPase-activating protein-binding protein 1) up-regulates Stress_granules (phenotype) (indirect).
  Evidence (PMID 25520508; Homo sapiens): Ras-GTPase-activating protein (SH3 domain) binding protein 1 (G3BP1) is a stress granule-resident protein that nucleates stress granule assembly and is also inactivated or coopted by many viruses to promote productive infection
41. G3BP1 up-regulates the activity of EIF2AK2 by binding.
  Evidence (PMID 25520508; Homo sapiens): We show that G3BP1 can activate effectors of the innate immune transcriptional program, culminating in enhanced expression of a set of cytokines. We demonstrate that a subset of PKR is recruited to SGs, that close-proximity interactions between G3BP1 and PKR complexes increase in response to stress and PKR activation, that once activated PKR no longer associates with SGs, and that the PXXP domain of G3BP1 is essential for PKR recruitment to SGs and PKR activation in cells. Together, these findings suggest that G3BP1 plays an important role in the recruitment of PKR to SGs and suggest that activation of PKR can take place at the SG.
42. G3BP1 up-regulates the activity of G3BP2 by binding.
  Evidence (PMID 23279204; Homo sapiens, HEK-293 cell): Ras-GTPase-activating protein SH3 domain-binding protein 1 (G3BP1) is a component of SGs that initiates the assembly of SGs by forming a multimer. In this study, we examined the role of G3BP2, a close relative of G3BP1, in SG formation. Although single knockdown of either G3BP1 or G3BP2 in 293T cells partially reduced the number of SG-positive cells induced by arsenite, the knockdowns of both genes significantly reduced the number. G3BP2 formed a homo-multimer and a hetero-multimer with G3BP1. Moreover, like G3BP1, the overexpression of G3BP2 induced SGs even without stress stimuli.
43. MAP3K14 (Mitogen-activated protein kinase kinase kinase 14) up-regulates IKK-complex (complex) by phosphorylation.
  Evidence (PMID 9520446; Homo sapiens): Nf-kappab-inducing kinase activates ikk-alpha by phosphorylation of ser-176.Nik preferentially phosphorylates ikk-alpha over ikk-beta, leading to the activation of ikk-alpha kinase activity; the accumulated nik phosphorylates ikkalfa.
44. G3BP2 (Ras GTPase-activating protein-binding protein 2) up-regulates Stress_granules (phenotype) (indirect).
  Evidence (PMID 23279204; Homo sapiens, HEK-293 cell): Ras-GTPase-activating protein SH3 domain-binding protein 1 (G3BP1) is a component of SGs that initiates the assembly of SGs by forming a multimer. In this study, we examined the role of G3BP2, a close relative of G3BP1, in SG formation. Although single knockdown of either G3BP1 or G3BP2 in 293T cells partially reduced the number of SG-positive cells induced by arsenite, the knockdowns of both genes significantly reduced the number. G3BP2 formed a homo-multimer and a hetero-multimer with G3BP1. Moreover, like G3BP1, the overexpression of G3BP2 induced SGs even without stress stimuli.
45. G3BP2 up-regulates the activity of G3BP1 by binding.
  Evidence (PMID 23279204; Homo sapiens, HEK-293 cell): Ras-GTPase-activating protein SH3 domain-binding protein 1 (G3BP1) is a component of SGs that initiates the assembly of SGs by forming a multimer. In this study, we examined the role of G3BP2, a close relative of G3BP1, in SG formation. Although single knockdown of either G3BP1 or G3BP2 in 293T cells partially reduced the number of SG-positive cells induced by arsenite, the knockdowns of both genes significantly reduced the number. G3BP2 formed a homo-multimer and a hetero-multimer with G3BP1. Moreover, like G3BP1, the overexpression of G3BP2 induced SGs even without stress stimuli.

Genes: CHUK, DDX1, DDX21, DDX28, DHX30, EIF2AK2, G3BP1, G3BP2, IFIH1, IFNA1, IFNA10, IFNA14, IFNA16, IFNA17, IFNA2, IFNA21, IFNA4, IFNA5, IFNA6, IFNA7, IFNA8, IFNB1, IFNK, IFNW1, IKBKB, IKBKE, IKBKG, IRAK1, IRF3, IRF7, MAP3K14, MAVS, MYD88, NFKB1, RELA, RIGI, RIPK1, STING1, TBK1, TICAM1, TIRAP, TLR1, TLR10, TLR2, TLR3, TLR4, TLR5, TLR6, TLR7, TLR8, TLR9, TRAF3, TRAF6